free phenylpropanoid acid biosynthesis (MetaCyc pathway; reactions matched in BKMS-react)

- caffeate O-methyltransferase (EC 2.1.1.68) [Arabidopsis thaliana OMT1]; caffeoyl-CoA O-methyltransferase (EC 2.1.1.104) [Arabidopsis thaliana At1g67980, At4g26220, CCOAOMT1]: S-adenosyl-L-methionine + 3,4-dihydroxy-trans-cinnamate = S-adenosyl-L-homocysteine + 3-methoxy-4-hydroxy-trans-cinnamate
   note: natural substrates
   ids: KEGG R03366; MetaCyc RXN-1104; SABIO-RK 14976; BRENDA BR43911
- caffeoyl-CoA O-methyltransferase (EC 2.1.1.104) [Arabidopsis thaliana At1g67980, At4g26220, CCOAOMT1]; tricetin 3',4',5'-O-trimethyltransferase (EC 2.1.1.169); flavone 3'-O-methyltransferase (EC 2.1.1.42) [Arabidopsis thaliana OMT1]; caffeate O-methyltransferase (EC 2.1.1.68) [Arabidopsis thaliana OMT1]: S-adenosyl-L-methionine + 5-hydroxyferulic acid = S-adenosyl-L-homocysteine + sinapic acid
   note: natural substrates
   ids: KEGG R02379; MetaCyc RXN-3422; SABIO-RK 2323; BRENDA BS319577
- 5-O-(4-coumaroyl)-D-quinate 3'-monooxygenase (EC 1.14.14.96): 4-coumarate + reduced [NADPH-hemoprotein reductase] + dioxygen = trans-caffeate + H2O + oxidized [NADPH-hemoprotein reductase]
   note: natural substrates, generic, protein
   ids: MetaCyc RXN-1103
-  (EC 1.14.14): ferulate + reduced [NADPH-hemoprotein reductase] + dioxygen = 5-hydroxyferulate + H2O + oxidized [NADPH-hemoprotein reductase]
   note: natural substrates, generic, protein
   ids: MetaCyc RXN-1121
Gene names in square brackets are Swiss-Prot proteins with that EC number.